Targets of STB5
Saccharomyces cerevisiae S288C, Saccharomyces Genome Database

Regulator gene: YHR178W, Stb5p

Activated targets (1):
- OSI1 (YKL071W), Osi1p: cellular response to aldehyde
